# Rifamycin W-hemiacetal
KEGG compound C14722

## Properties
* Formula: C35H43NO11
* Exact mass: 653.2836
* Mol weight: 653.71

## Reactions
* Rifamycin W <=> Rifamycin W-hemiacetal (R06992)
* Rifamycin W-hemiacetal <=> Demethyl-desacetyl-rifamycin S (R06994)

## Pathways
* Biosynthesis of ansamycins (map01051)
* Biosynthesis of secondary metabolites (map01110)

## Classification
* Lipids > PK  Polyketides > PK05 Ansamycins and related polyketides

## Cross-references
* PubChem: 17395721
* ChEBI: 34949
* NIKKAJI: J92.558F
